Relations of Homo sapiens EIF2B2 in Comparative Toxicogenomics Database, through Pathway Commons

EIF2B2 is affected by 5-fluorouracil [PMID 15585135, 16803524]; N(alpha)-methyl-L-tryptophan [PMID 31054353]; Vitamin E [PMID 19244175]; aflatoxin B1 [PMID 27153756]; bisphenol A [PMID 34186270]; bisphenol F [PMID 34186270]; doxorubicin [PMID 29803840]; ethanol [PMID 29432896]; ivermectin [PMID 32959892]; methyl methanesulfonate [PMID 23649840, 26011545]; quercetin [PMID 21632981].